A human disease entry

This disease is Idiopathic portal hypertension.
KEGG disease H01686
Also called: Non-cirrhotic portal fibrosis; Banti syndrome
Category: Digestive system disease

Idiopathic portal hypertension (IPH) is a disorder generally classified as a noncirrhotic portal hypertension of unknown etiology, and is clinically characterized by portal hypertension, splenomegaly, and pancytopenia. The principal pathologic changes of IPH are devastation of the intrahepatic terminal portal radicles with considerable portal fibrosis and secondary atrophy of the liver parenchyma that follows portal thrombosis. The incidence varies considerably with the country. In contrast to its high prevalence in India, IPH is comparatively a rare disorder in Western countries. Middle-aged women are more prone to IPH in Japan. IPH usually suggests a benign prognosis, but sometimes is complicated with severe hemorrhage due to ruptured esophageal varices, or massive splenomegaly. It is mainly managed by supportive treatment such as endoscopic, radiological and/or surgical management for esophageal varices and/or splenomegaly. The definite etiology of IPH is still uncertain, but there are several theories on the potential pathogenesis of IPH. These theories include immunological disorders, infections, and genetic variants.

Classification
* Human diseases in ICD-11 classification > 13 Diseases of the digestive system > Diseases of liver > DB98  Vascular disorders of the liver

Comment
* Japanese study groups usually use the term of "IPH", whereas Indian researchers prefer to use the term non-cirrhotic portal fibrosis for the name of this disorder. Groups in Western countries have proposed terms such as nodular regenerative hyperplasia (NRH), hepatoportal sclerosis, or Idiopathic noncirrhotic portal hypertension.

Cross-references
* ICD-11: DB98.70
* MeSH: C537903

References
* Tanaka T et al. The current clinical aspects of idiopathic portal hypertension. Intractable Rare Dis Res 2:94-7 (2013) doi:10.5582/irdr.2013.v2.3.94
* Okudaira M et al. Idiopathic portal hypertension and its pathology. Semin Liver Dis 22:59-72 (2002) doi:10.1055/s-2002-23207
